Organism: Porphyromonas gingivalis (strain ATCC 33277 / DSM 20709 / CIP 103683 / JCM 12257 / NCTC 11834 / 2561)

Sub-pathway: alpha-ribazole from 5,6-dimethylbenzimidazole
Step 1 of 2: Nicotinate-nucleotide--dimethylbenzimidazole phosphoribosyltransferase, gene cobT (PGN_0736), UniProt B2RIR0, EC 2.4.2.21
  5,6-dimethylbenzimidazole + nicotinate beta-D-ribonucleotide = alpha-ribazole 5'-phosphate + nicotinate + H(+) [RHEA:11196]
  Function: Catalyzes the synthesis of alpha-ribazole-5'-phosphate from nicotinate mononucleotide (NAMN) and 5,6-dimethylbenzimidazole (DMB).
  Evidence for the pathway: by sequence model

Pathway: alpha-ribazole biosynthesis (nucleoside biosynthesis) in Porphyromonas gingivalis (strain ATCC 33277 / DSM 20709 / CIP 103683 / JCM 12257 / NCTC 11834 / 2561).
